Candidate Homo sapiens genes, from OCR of the figure and alias matching: WNT5A, WNT11, CAT, SHH, MT-CO2, TNF, SMO, PTCH1, S100A12, GLI1, PKD1, SIRT1, GSK3B, SMAD1, SMAD9, SMAD5, SMAD4, BMP2, RUNX2, IGF1, MTOR

Caption: Mechanisms by which CAT promotes osteoblast differentiation. This includes the regulatory roles of CAT in activating the Wnt/β-catenin signaling pathway, Hedgehog signaling pathway, inflammatory signaling pathways, BMP signaling pathway, IGF-1/PI3K/Akt/mTOR signaling pathway, PKD1/Sirt1 signaling pathway, and their downstream targets, promoting osteogenic differentiation and inhibiting adipogenic differentiation through multiple regulatory mechanisms
Paper: Recent advances in the multifaceted mechanisms of catalpol in treating osteoporosis. Na Li, et al. Front Pharmacol. 2025;16(NA). PMC11913683, F2
Pathway figure: Mechanisms by which CAT promotes osteoblast differentiation
